RHEA:88959: 5,2'-O-dimethyluridine + 2-oxoglutarate + O2 = 5-methyluridine + formaldehyde + succinate + CO2

Left side:
- 5,2'-O-dimethyluridine: CHEBI:166841; formula C11H16N2O6, charge 0
- 2-oxoglutarate [2-oxoglutarate(2−)]: CHEBI:16810; formula C5H4O5, charge -2; SMILES O=C([O-])CCC(=O)C(=O)[O-]
- O2 [dioxygen]: CHEBI:15379; formula O2, charge 0; SMILES O=O
Right side:
- 5-methyluridine [ribothymidine]: CHEBI:45996; formula C10H14N2O6, charge 0
- formaldehyde: CHEBI:16842; formula CH2O, charge 0; SMILES C=O
- succinate [succinate(2−)]: CHEBI:30031; formula C4H4O4, charge -2; SMILES O=C([O-])CCC(=O)[O-]
- CO2 [carbon dioxide]: CHEBI:16526; formula CO2, charge 0; SMILES O=C=O
Status: approved, chemically balanced.

Literature: PMID:41404801
